Pathway: alpha-ribazole biosynthesis
Organism: Mycobacterium leprae (strain TN)

Class: Nucleoside biosynthesis

Sub-pathway: alpha-ribazole from 5,6-dimethylbenzimidazole
Step 1 of 2: Nicotinate-nucleotide--dimethylbenzimidazole phosphoribosyltransferase, gene cobT (ML0868), UniProt O32953, EC 2.4.2.21
  5,6-dimethylbenzimidazole + nicotinate beta-D-ribonucleotide = alpha-ribazole 5'-phosphate + nicotinate + H(+) [RHEA:11196]
  Function: Catalyzes the synthesis of alpha-ribazole-5'-phosphate from nicotinate mononucleotide (NAMN) and 5,6-dimethylbenzimidazole (DMB).
